Receptor-dependent mechanisms that allosterically activate protein kinase C (PKC)
Mechanisms for redox-regulation of protein kinase C. Susan F. Steinberg. Front Pharmacol. 2015;6:128. PMC4477140, FIGURE 1

Receptor-dependent mechanisms that allosterically activate protein kinase C (PKC). G protein coupled receptors (GPCRs) and receptor tyrosine kinases (RTKs) activate distinct phospholipase C (PLC) family enzymes. While the regulatory controls for different PLC family enzymes differ, these enzymes act in a similar manner to hydrolyze membrane PIP2 leading to the generation of the calcium-mobilizing second messenger IP3 and DAG. The redox-sensitive elements in this pathway are highlighted in yellow (see text).

Automatic matches of the figure's words to Homo sapiens gene names (unchecked): PLCB1, PRKD3, PRKCA, PRKCH, C2, NMUR1, PRKCD, PRKCZ, PRKCI, PRKCQ, PRKCG, PLCB4, PLCG1, PLCB2, PLCB3, PLCG2, SRC, PRKCB, PRKCE
